Compartmentalization of acyl-CoAs and acyl-CoA metabolism
Lipid metabolism on and off the beaten path. Rosalind A. Coleman, et al. J Biol Chem. 2025 Oct;301(10). PMC12550797, F6

Compartmentalization of acyl-CoAs and acyl-CoA metabolism. Blue pathway is controlled by SREBP1 (sterol regulatory element–binding protein-1) and ChREBP (carbohydrate-responsive element-binding protein) which upregulate mRNAs for enzymes of de novo lipogenesis and GPAT1 to produce acyl-CoAs destined for TAG synthesis. Red pathway is controlled by PPARγ which upregulates mRNAs for ACSL1 and CPT1 to channel lipid droplet-derived fatty acids and exogenous fatty acids into the pathway of mitochondrial β-oxidation. Green pathway: fatty acids from multiple sources can be channeled into the final pathway of complex lipid synthesis. ACC, acetyl-CoA carboxylase; ACSL,long-chain acyl-CoA synthetase isoform; AGPAT, acylglycerol-3-P acyltransferase isoform; CPT1, carnitine phosphotransferase-1; DAG, diacylglycerol; DGAT, diacylglycerol acyltransferase; FAS, fatty acid synthetase; G-3-P, glycerol-3-phosphate; LPA, lysophosphatidic acid; MAG, monoacylglycerol; MGAT, monoacylglycerol acyltransferase; MAV, mitochondria-associated vesicles; PA phosphatidic acid; PAP, phosphatidic acid phosphatase; TAG, triacylglycerol; VLDL, very low density lipoprotein

Candidate Homo sapiens genes, from OCR of the figure and alias matching: ACSL1, FAS, LPA, GPAT3, DGAT2, DGAT1, MAG
